RAB11FIP4 (RAB11 family interacting protein 4 (class II))
Signalling relations curated in SPIKE. Organism: Homo sapiens.

Interacts with: RACGAP1 [PMID 18511905]; RAB11FIP2 (IP) [PMID 16713569]; GFI1B (IP) [PMID 16713569]; APPBP2 (IP) [PMID 16713569]; GTF3A (IP) [PMID 16713569]; RAB11A (IP) [PMID 16713569]; CAPN15 (IP) [PMID 16713569]